Organism: Bacillus subtilis 168
Source: DBTBS 4.1

Genes
Genes Synonyms Direction Genome position Function COG ID
cotSA ytbA - 3160761..3161894 COG0438M
cotS
- 3159691..3160746 COG2334R
ytxO ytbB - 3159258..3159689

 

Operon evidence: Northern blotting (2.7 kb transcript, Takamatsu et al.; 2.9 kb transcript, Abe et al.)
Reference: Takamatsu H, et al. (1998), Abe A, et al. (1995), Lapidus A, et al. (1997), Genbank AF008220

Promoters

Binding factor Regulation Location Absolute position Binding seq.(cis-element) Experimental evidence
SigK Promoter -42:+3 3161928..3161972 CCCATTCCGCACAAGTTGGTTGTTCAGCCGTATCATGATTCTAAC Abe A, et al. (1995): NB PE
Takamatsu H, et al. (1998): DB NB RG
Kuwana R, et al. (2002): SDS-PAGE, RG

Terminator

Terminator sequence Absolute position Position from stop codon Free energy [kcal/mol] Downstream of
CGCAAGGCATAAAGTCACATTTATGCCTTTTTTTAAGTTCTC
     >>>>>>>>      <<<<<<<<
3159243..3159264
-6..15
-11.2
ytxO

Regulated operon: cotSA-cotS-ytxO
